Pathway figure: Cooperation between RasV12 and oncogenic niche cells (ONCs)
Paper: Non‐autonomous overgrowth by oncogenic niche cells: Cellular cooperation and competition in tumorigenesis. Masato Enomoto, et al. Cancer Sci. 2015 Dec;106(12):1651-1658. PMC4714670, F4
Possible Homo sapiens genes, matched automatically to the figure's text: WG, SCRIB, TNF

Caption: Cooperation between RasV12 and oncogenic niche cells (ONCs). (a) scrib cells activate Eiger/JNK signaling, causing neighboring RasV12 cells (purple) to secrete Unpaired (Upd) and metastasize. Alternatively, RasV12/mito −/− cells (mitochondrial dysfunction, senescent ONC) generate reactive oxygen species (ROS) and activate p53, which cooperatively activate JNK. JNK and RasV12 inactivate the Hippo pathway, activating Yorkie (Yki) and triggering secretion of Upd and Wingless (Wg). ONC‐induced senescence‐associated secretory phenotype stimulates neighboring RasV12 cell invasion. (b) While RasV12 clones (GFP+) fail to metastasize from the larval brain hemisphere (BH) to the ventral nerve cord (VNC), senescent ONCs (RasV12/mito −/−) stimulate RasV12 invasion (arrowheads). STAT, signal transducer and activator of transcription; TNF, tumor necrosis factor.
